MNXR185301: reaction in the MetaNetX namespace

Reaction: 19-hydroxytestosterone (MNXM1104220) + Reduced flavin (MNXM728242) + O2 (MNXM735438) = 19-oxotestosterone (MNXM3143) + Flavin (MNXM729101) + 2 H2O (WATER)
Not balanced or not checked.
Compounds:
- 19-hydroxytestosterone (MNXM1104220; chebi:798), C19H28O3, charge 0, SMILES C[C@]12CC[C@H]3[C@@H](CCC4=CC(=O)CC[C@@]43CO)[C@@H]1CC[C@@H]2O
- Reduced flavin (MNXM728242; seedM:cpd21035), C12H11N4O2*, charge 0, SMILES [*]N1C2=CC(C)=C(C)C=C2NC2C(=O)NC(=O)N=C21
- O2 (MNXM735438; chebi:15379), O2, charge 0, SMILES O=O
- 19-oxotestosterone (MNXM3143; chebi:75308), C19H26O3, charge 0, SMILES C[C@]12CC[C@H]3[C@@H](CCC4=CC(=O)CC[C@@]43C=O)[C@@H]1CC[C@@H]2O
- Flavin (MNXM729101; seedM:cpd11630), C12H9N4O2*, charge 0, SMILES [*]N1C2=CC(C)=C(C)C=C2N=C2C(=O)NC(=O)N=C21
- H2O (WATER; mnx:WATER), H2O, charge 0, SMILES [H]O[H]

The same reaction in each source database:
- ModelSEED rxn43678: O2 + 19-Hydroxytestosterone + Reduced flavin = 2 H2O + H+ + Flavin + 19-Oxotestosterone
